UTR2 (SGD:S000000766)
GO-CAM causal activity model. Organism: Saccharomyces cerevisiae S288C.

Annotated activities:
- UTR2 has glycosyltransferase activity [direct assay: PMID 23919454]
- UTR2 acts in chitin metabolic process [genetic interaction: PMID 18694928]
- UTR2 acts in fungal-type cell wall organization [genetic interaction: PMID 18694928]
Other statements:
- UTR2 (located in cellular bud neck septin ring) [direct assay: PMID 12045225]
- UTR2 (located in fungal-type cell wall) [direct assay: PMID 10383953]